Fatty acid biosynthesis in Chlorobium limicola (strain DSM 245 / NBRC 103803 / 6330)

Class: Lipid metabolism

Member: Acyl carrier protein, gene acpP (Clim_0166), UniProt B3EED1
  Location: Cytoplasm
  Function: Carrier of the growing fatty acid chain in fatty acid biosynthesis.
  Evidence for the pathway: by sequence model
